4,5-seco-Dopa <=> Betalamic acid + H2O
KEGG reaction R08837

[Equation]
4,5-seco-Dopa <=> Betalamic acid + H2O

[Compounds]
- H2O (C00001, H2O)
- Betalamic acid (C08538, C9H9NO5)
- 4,5-seco-Dopa (C17758, C9H11NO6)

[Substrate-product pairs]
- Betalamic acid / 4,5-seco-Dopa (RC02357)

[Pathways]
- Betalain biosynthesis (map00965)
- Metabolic pathways (map01100)
- Biosynthesis of secondary metabolites (map01110)

[Modules]
- Betacyanin biosynthesis, L-tyrosine => amaranthin (M00961)

[Comment]
- spontaneous

[References]
- Gandia-Herrero F et al. Betaxanthins as substrates for tyrosinase. An approach to the role of tyrosinase in the biosynthetic pathway of betalains. Plant Physiol 138:421-32 (2005) PMID:15805475
